A drug

Properties:
* Type: Gene therapy product

Efficacy:
* Antineoplastic

The drug described above: Rilimogene glafolivec (USAN/INN)
KEGG drug D10323

Comment:
* A prostate-specific antigen vaccine based on recombinant fowlpox virus for prostate cancer therapy.

Cross-references:
* PubChem: 163312353
